MNXR169775: reaction in the MetaNetX namespace

Reaction: reduced [NADPH--hemoprotein reductase] (MNXM1090405) + all-trans-retinoate (MNXM1364381) + O2 (MNXM735438) = oxidized [NADPH--hemoprotein reductase] (MNXM1090406) + all-trans-4-hydroxyretinoate (MNXM1107685) + H2O (WATER)
Not balanced or not checked.
Compounds:
- reduced [NADPH--hemoprotein reductase] (MNXM1090405; rheaG:11964)
- all-trans-retinoate (MNXM1364381; chebi:35291), C20H27O2, charge -1, SMILES CC1=C(/C=C/C(C)=C/C=C/C(C)=C/C(=O)[O-])C(C)(C)CCC1
- O2 (MNXM735438; chebi:15379), O2, charge 0, SMILES O=O
- oxidized [NADPH--hemoprotein reductase] (MNXM1090406; rheaG:11965)
- all-trans-4-hydroxyretinoate (MNXM1107685; chebi:134178), C20H27O3, charge -1, SMILES CC1=C(/C=C/C(C)=C/C=C/C(C)=C/C(=O)[O-])C(C)(C)CCC1O
- H2O (WATER; mnx:WATER), H2O, charge 0, SMILES [H]O[H]

The same reaction in each source database:
- Rhea 51984: all-trans-retinoate + reduced [NADPH--hemoprotein reductase] + O2 = all-trans-4-hydroxyretinoate + oxidized [NADPH--hemoprotein reductase] + H2O + H(+)
